Pathway figure: Flow chart of the RHPCG database
Paper: RHPCG: a database of the Regulation of the Hippo Pathway in Cancer Genome. Chengyu Wang, et al. Database (Oxford). 2019;2019:baz135. PMC6917511, F2
Possible Homo sapiens genes, matched automatically to the figure's text: NF2, SET, LATS1, LATS2, TF, YAP1
Possible Mus musculus genes, matched automatically to the figure's text: Nf2, Set, Lats1, Lats2, Yap1

Caption: Flow chart of the RHPCG database. (A) Core genes in the Hippo signaling pathway. (B) Dataset statistics in RHPCG. (C) Statistics of regulatory motifs in RHPCG.
